Organism: Pelobacter propionicus (strain DSM 2379 / NBRC 103807 / OttBd1)

Member: Cobalt transport protein CbiM 2, gene cbiM2 (Ppro_1241), UniProt A1ANE2
  Location: Cell inner membrane; Multi-pass membrane protein
  Function: Part of the energy-coupling factor (ECF) transporter complex CbiMNOQ involved in cobalt import.
  Evidence for the pathway: by sequence model
Member: Cobalt transport protein CbiM 1, gene cbim1 (Ppro_1226), UniProt A1ANC7
  Location: Cell inner membrane; Multi-pass membrane protein
  Function: Part of the energy-coupling factor (ECF) transporter complex CbiMNOQ involved in cobalt import.
  Evidence for the pathway: by sequence model
Member: Cobalamin biosynthesis protein CobD, gene cobD (Ppro_0870), UniProt A1AMC9
  Location: Cell membrane; Multi-pass membrane protein
  Function: Converts cobyric acid to cobinamide by the addition of aminopropanol on the F carboxylic group.
  Evidence for the pathway: by sequence model

Sub-pathway: cob(II)yrinate a,c-diamide from sirohydrochlorin (anaerobic route)
Step 6 of 10: Cobalt-precorrin-5B C(1)-methyltransferase, gene cbiD (Ppro_1297), UniProt A1ANJ7, EC 2.1.1.195
  Co-precorrin-5B + S-adenosyl-L-methionine = Co-precorrin-6A + S-adenosyl-L-homocysteine [RHEA:26285]
  Evidence for the pathway: by sequence model
Step 10 of 10: Cobyrinate a,c-diamide synthase, gene cbiA (Ppro_2890), UniProt A1AT17, EC 6.3.5.11
  cob(II)yrinate + 2 L-glutamine + 2 ATP + 2 H2O = cob(II)yrinate a,c diamide + 2 L-glutamate + 2 ADP + 2 phosphate + 2 H(+) [RHEA:26289]
  Cofactors: Mg(2+)
  Evidence for the pathway: by sequence model

Pathway: adenosylcobalamin biosynthesis (cofactor biosynthesis) in Pelobacter propionicus (strain DSM 2379 / NBRC 103807 / OttBd1).
